Pathway figure: EIF2 pathway overlay with the experimental data, AD detection and molecules activation prediction (MAP)
Paper: A meta-analysis of the effect of binge drinking on the oral microbiome and its relation to Alzheimer’s disease. Ayuni Yussof, et al. Sci Rep. 2020;10:19872. PMC7670427, F3
Candidate Homo sapiens genes, from OCR of the figure and alias matching: EIF2A, NOX4, ATF3, CCND1, HNRNPA1

Caption: EIF2 pathway overlay with the experimental data, AD detection and molecules activation prediction (MAP). The red-filled molecule indicates that it is expressed in the dataset, grey-filled molecule is not detected but involved in eIF2 pathway and pink outline indicates association with AD in IPA knowledge base. The orange line indicates activation; the blue line indicates inhibition; and the yellow line indicates inconsistent findings while the grey line indicates no prediction.
